wedelolactone
Rattus norvegicus, Comparative Toxicogenomics Database, MeSH C051122

Wedelolactone results in decreased expression of protein alternative form:
- Casp4 (PMID 25631491)

Interactions in context:
- wedelolactone inhibits the reaction [Methamphetamine results in increased cleavage of and results in increased activity of CASP3 protein] (PMID 25631491)
- wedelolactone inhibits the reaction [Quinolinic Acid results in increased activity of CASP3 protein] (PMID 29981346)
- wedelolactone inhibits the reaction [TNF protein results in increased phosphorylation of CHUK protein] (PMID 22207076)
- wedelolactone inhibits the reaction [Dimethyl Sulfoxide results in increased expression of EDNRB mRNA] (PMID 20561571)
- wedelolactone inhibits the reaction [Dimethyl Sulfoxide results in increased expression of EDNRB protein] (PMID 20561571)
- wedelolactone inhibits the reaction [Particulate Matter results in increased expression of EDNRB mRNA] (PMID 20561571)
- wedelolactone inhibits the reaction [Particulate Matter results in increased expression of EDNRB protein] (PMID 20561571)
- wedelolactone inhibits the reaction [Smoke results in increased expression of EDNRB protein] (PMID 18718921)
- wedelolactone inhibits the reaction [TNF protein results in increased expression of EDNRB mRNA] (PMID 22207076)
- wedelolactone inhibits the reaction [TNF protein results in increased expression of EDNRB protein] (PMID 22207076)
- wedelolactone inhibits the reaction [Quinolinic Acid results in increased expression of IL1B protein] (PMID 29981346)
- wedelolactone inhibits the reaction [Quinolinic Acid results in increased expression of IL6 protein] (PMID 29981346)
- wedelolactone inhibits the reaction [TNF protein results in increased phosphorylation of NFKBIA protein] (PMID 22207076)
- wedelolactone inhibits the reaction [Methamphetamine results in increased cleavage of PARP1 protein] (PMID 25631491)
- wedelolactone inhibits the reaction [TNF protein results in increased expression of RELA protein] (PMID 22207076)

Effects on cell and tissue processes:
- wedelolactone inhibits the reaction [Quinolinic Acid results in increased glutamate metabolic process], in Brain (PMID 29981346)
- wedelolactone inhibits the reaction [[Quinolinic Acid results in increased glutamate metabolic process] which results in increased abundance of Glutamic Acid], in Brain (PMID 29981346)
- wedelolactone inhibits the reaction [Methamphetamine results in increased positive regulation of neuron apoptotic process], in Dopaminergic Neurons, PC12 Cells (PMID 25631491)
